Pathway figure: Cathepsin K+ Non-Osteoclast Cells in the Skeletal System: Function, Models, Identity, and Therapeutic Implications
Paper: Cathepsin K+ Non-Osteoclast Cells in the Skeletal System: Function, Models, Identity, and Therapeutic Implications. Nanyu Zou, et al. Front Cell Dev Biol. 2022;10:818462. PMC9326176, F2
Candidate Homo sapiens genes, from OCR of the figure and alias matching: CTSK, BMPR1A, STAT3, IHH

Caption: Role of Ctsk+ cells in the pathogenesis of various skeletal system diseases. Ctsk+ cells help determine the origin cells of some musculoskeletal system-related diseases. Increased secretion of Ctsk from mature osteoclasts and chondrocytes leads to enhanced collagenolytic activity and subsequently contributes to osteoporosis, OA, and RA. Knockouts of some key genes, such as Bmpr1a, Wnt5a, and Stat3 in Ctsk+ osteoclasts break the balance of bone formation and resorption. In Ctsk+ mesenchymal stem/progenitor cells, Ctsk serves as a genetic marker and helps us deeply understand the property and function of mesenchymal stem/progenitor cells. PSCs play a significant role in intramembranous bone formation under physiological conditions. They differentiate into chondrocytes after bone injury, thereby participating in endochondral bone formation to promote bone healing. PSCs also serve as pathological precursors in osteogenic tumors through the LKB1/AMPK/mTORC1 signaling pathways. Ptpn11 depletion in CCPs leads to MC via the ERK and Ihh signaling pathways. Ctsk+ TDPCs with targeted Sufu deletion result in heterotopic HO via Hh pathway activation. Translocation of GLI2 from the cytoplasm to the nucleus transactivates the GLI1 promoter. Increased Gli1/Gli2 in Ctsk+ TDPCs enhances the Hh signaling activity and promotes HO progression.
